Molecular pathways for hydropatterning and xerobranching in the Arabidopsis root tip
Shaping with water: linking moisture perception to development in plant roots. William P. Dwyer, et al. BMC Biol. 2026;24(NA). PMC12895751, F2

Molecular pathways for hydropatterning and xerobranching in the Arabidopsis root tip. A Hydropatterning regulates lateral root development during prebranch site formation at the transition domain [48]. The contact (water) side follows canonical auxin-dependent founder cell specification and subsequent lateral root initiation [5] at the protoxylem pole (xylem indicated by X at the top of the root). On the air side, canonical auxin signaling is blocked by translational modification (SUMOylation, indicated by a magenta dot) of the transcription factor ARF7, resulting in a stable repression by IAA3 and arrested lateral root initiation [39]. In parallel, on the dry side, there is a biased synthesis of ethylene, which results in inhibition of lateral root formation [40]. B Unlike hydropatterning, in xerobranching, phloem-delivered ABA accumulates at the root tip when roots grow through an air gap, inhibiting lateral root development from the prebranch formation stage onwards [7]. ABA is transported from the vascular tissues outwards, resulting in the closure of plasmodesmata, thus limiting auxin diffusion from the outer tissues to the internal pericycle cells [3]. Growth in an air gap also triggers the accumulation of ROS in the root tip, especially in nuclei, resulting in multimerization of the auxin signaling repressor IAA3 and increasing its efficiency as a transcriptional repressor [47]. Note that root schematics show an extra portion of root corresponding to the early differentiation zone (distinguished by the presence of root hairs) where lateral root primordia initiate. Root cross section adapted from De Smet et al. [35]
